Category: syndecan
Organism: Homo sapiens
Source: Matrisome, functional category of intercellular communication
Parent category: receptor regulator

Members (5):
- , SDC1, SDC2, SDC3, SDC4